A KEGG ortholog group

## Functional classification
* KEGG Orthology (KO) > Brite Hierarchies > Protein families: signaling and cellular processes > Domain-containing proteins not elsewhere classified
* Domain-containing proteins not elsewhere classified > Other domain-containing proteins > WD40 repeat (WDR) domain-containing proteins

The ortholog described above: guanine nucleotide-binding protein subunit beta-like protein 1
KEGG ortholog K24732
Symbol: GNB1L

## Genes in model organisms
* Homo sapiens (human): GNB1L
* Mus musculus (house mouse): Gnb1l
* Drosophila melanogaster (fruit fly): CG13192
* Rattus norvegicus (rat): Gnb1l
* Danio rerio (zebrafish): gnb1l

## References
* Gong L et al. GNB1L, a gene deleted in the critical region for DiGeorge syndrome on 22q11, encodes a G-protein beta-subunit-like polypeptide. Biochim Biophys Acta 1494:185-8 (2000) PMID:11072084
